MNXR165626: dolichyl-phosphatase

Reaction: a di-trans,poly-cis-dolichol + phosphate = a di-trans,poly-cis-dolichyl phosphate + H2O
Not balanced or not checked.
EC numbers: 3.1.3.51 (dolichyl-phosphatase)

The same reaction in each source database:
- Rhea 13797: a di-trans,poly-cis-dolichyl phosphate + H2O = a di-trans,poly-cis-dolichol + phosphate
